Tryptophan metabolism in Dictyostelium discoideum (Social amoeba)

Class: Amino-acid metabolism

Member: Glutaryl-CoA dehydrogenase, mitochondrial, gene gcdh, UniProt Q54R47, EC 1.3.8.6
  glutaryl-CoA + oxidized [electron-transfer flavoprotein] + 2 H(+) = (2E)-butenoyl-CoA + reduced [electron-transfer flavoprotein] + CO2 [RHEA:13389]
  Cofactors: FAD
  Location: Mitochondrion matrix
